Type: small molecule
Organism: Homo sapiens

Curated causal relations that act on it:
- GALK1 (Galactokinase) up-regulates the quantity of [this small molecule] by chemical modification.
  Evidence (PMID 12694189; Homo sapiens): Galactokinase (EC 2.7.1.6) catalyzes the first committed step in the catabolism of galactose. The sugar is phosphorylated at position 1 at the expense of ATP.
- alpha-D-galactose (small molecule) up-regulates the activity of [this small molecule] as its precursor.
  Evidence (PMID 12694189; Homo sapiens): Galactokinase (EC 2.7.1.6) catalyzes the first committed step in the catabolism of galactose. The sugar is phosphorylated at position 1 at the expense of ATP.
- GALT (Galactose-1-phosphate uridylyltransferase) down-regulates the quantity of [this small molecule] by chemical modification.
  Evidence (PMID 2011574; Homo sapiens): Cytosolic galactose-1-phosphate uridylyltransferase (GALT) catalyzes the reaction of [this small molecule] and UDP glucose to form D-glucose 1-phosphate and UDP galactose

Regulated entity: alpha-D-galactose 1-phosphate
Identifier: CHEBI:17973